Decreased, Population size
Key event 997, AOP-Wiki

Level of organisation: Population
Upstream events: Deposition of Ionizing Energy; Decrease of egg production and cummulative fecundity

Part of:
- Deposition of ionizing energy leads to population decline via impaired meiosis (AOP 396, as adverse outcome)